L 365260
organism not stated, Comparative Toxicogenomics Database, MeSH C058121

Interactions in context:
- L 365260 binds to and results in decreased activity of CCKBR protein (PMID 15623601, 24385417, 7524350)
